PRL (Homo sapiens): relations recorded in Comparative Toxicogenomics Database (part 1 of 2)
Gene-to-gene relations here were derived automatically, often by joining two papers through a shared chemical. They need not mean that one gene acts on the other.

PRL catalyses a step that follows the step catalysed by AKR1C3 [PMID 6643949, 16263811, 19010312, 20036328]; ALPP [PMID 1495895, 6643949]; AR [PMID 6643949, 22107839]; CGA [PMID 6643949, 21737371, 22451503]; CGB3 [PMID 2544411, 6643949, 7589908, 7655650, 8263139, 11559018 and 6 more]; CGB5 [PMID 2544411, 6643949, 7589908, 7655650, 8263139, 11559018 and 6 more]; CGB8 [PMID 2544411, 6643949, 7589908, 7655650, 8263139, 11559018 and 6 more]; CYP11B2 [PMID 6643949, 12783697]; CYP17A1 [PMID 2948424, 6643949, 15562394, 15640159, 15666818, 15934942 and 4 more]; CYP19A1 [PMID 6643949, 16949385]; FSHB [PMID 6643949, 7655650, 8263139, 22451503]; HSD17B1 [PMID 2948424, 16054388]; HSD17B2 [PMID 2948424, 16054388]; HSD17B3 [PMID 6643949, 17071532, 17158782]; HSD17B4 [PMID 2948424, 16054388]; HSD3B1 [PMID 6643949, 16054388]; LHB [PMID 2667955, 6430271, 6643949, 7589908, 8263139, 11466222 and 3 more]; MTNR1B [PMID 6643949, 20207350]; STS [PMID 2948424, 16054388].
PRL catalyses a step that precedes the step catalysed by ABCC3 [PMID 2943108, 12650681, 35066093]; AGT [PMID 12650681, 17666345, 21688280, 28235592]; AKR1C2 [PMID 11158055, 12650681]; AKR1C3 [PMID 12650681, 19010312, 20036328, 25463305]; AKR1C4 [PMID 11158055, 12650681]; AKR1D1 [PMID 12650681, 18624455]; CGA [PMID 956353, 2943108, 8977754, 9334596, 12650681, 18401014 and 12 more]; CGB3 [PMID 956353, 2943108, 8977754, 9334596, 12650681, 26049154 and 1 more]; CGB5 [PMID 956353, 2943108, 8977754, 9334596, 12650681, 26049154 and 1 more]; CGB8 [PMID 956353, 2943108, 8977754, 9334596, 12650681, 26049154 and 1 more]; CXCL8 [PMID 12650681, 15780010]; CYP3A4 [PMID 956353, 2943108, 8977754, 9334596, 12401345, 12650681 and 20 more]; CYP3A5 [PMID 956353, 2943108, 8977754, 9334596, 12650681, 26239802 and 2 more]; FLG [PMID 956353, 2943108, 8977754, 9334596, 12650681, 30245359]; FSHB [PMID 956353, 2943108, 8977754, 9334596, 12650681, 15781295 and 13 more]; IFNG [PMID 21688280, 28242320, 34352350]; INHBA [PMID 12650681, 20660033]; INS [PMID 20960276, 21688280, 26364587]; LHB [PMID 956353, 2943108, 8977754, 9334596, 12650681, 15525572 and 17 more]; MPO [PMID 21688280, 34085520]; NOS3 [PMID 20562903, 21688280]; PAEP [PMID 2943108, 12650681, 17649829]; SRD5A1 [PMID 12650681, 23183084, 25463305]; TGFB1 [PMID 12650681, 18635743]; TNF [PMID 21688280, 32613688].
PRL changes the state of ABCG5 [PMID 12650681, 17055487]; ABCG8 [PMID 12650681, 17055487]; ACYP1 [PMID 2943108, 12650681, 27156127]; ADORA1 [PMID 2943108, 12650681, 19698761]; AGR2 [PMID 2943108, 12650681, 20531310]; AGT [PMID 2943108, 12650681, 19698761]; AHR [PMID 2943108, 10478797, 12650681, 15026081, 16489025, 16675542 and 5 more]; AICDA [PMID 2943108, 12650681, 19139166]; AKT1 [PMID 2943108, 12650681, 19435893]; APP [PMID 2943108, 12182891, 12650681]; AR [PMID 956353, 2943108, 6835285, 8977754, 9182867, 9334596 and 75 more]; ARF6 [PMID 2943108, 12650681, 27156127]; ARNT [PMID 2943108, 12650681, 16675542, 22071320, 22235307, 24299737]; ATP4A [PMID 2943108, 12650681, 27156127]; BECN1 [PMID 2943108, 12650681, 21034808]; BID [PMID 2943108, 12574206, 12650681, 15126337, 16413991, 19095654 and 4 more]; BLOC1S1 [PMID 2943108, 12650681, 29389661, 32088792]; BRCA1 [PMID 2943108, 12650681, 16417649, 16489025, 20631324]; BRD8 [PMID 2943108, 12650681, 29389661, 32088792]; BTRC [PMID 2943108, 12650681, 26990689]; C2CD3 [PMID 2943108, 12650681, 27156127]; CACNA1E [PMID 2943108, 12650681, 23197648]; CACNB3 [PMID 2943108, 12650681, 23197648]; CAD [PMID 2943108, 12650681, 16675542]; CAPN1 [PMID 2943108, 12650681, 24440569].
PRL changes the state of CARM1 [PMID 2943108, 12650681, 20360387]; CASP3 [PMID 2943108, 10222263, 12650681, 15126337, 15615701, 19095654 and 7 more]; CASP7 [PMID 10222263, 21688280]; CASP9 [PMID 2943108, 12650681, 33484789]; CATSPERE [PMID 2943108, 12650681, 27156127]; CBX3 [PMID 2943108, 12650681, 27156127]; CCDC158 [PMID 2943108, 12650681, 27156127]; CCDC47 [PMID 2943108, 12650681, 27156127]; CCL2 [PMID 2943108, 10614622, 12650681, 16317058]; CCL5 [PMID 13678430, 21688280]; CCN5 [PMID 2943108, 12650681, 29389661]; CCND1 [PMID 2943108, 9705214, 12650681, 19838210]; CCNE1 [PMID 2943108, 12650681, 23624423]; CCNG2 [PMID 2943108, 12650681, 22596188]; CD58 [PMID 2943108, 12650681, 27156127]; CDC14A [PMID 2943108, 12650681, 27156127]; CDK2 [PMID 2943108, 9705214, 12650681, 18850315]; CDK4 [PMID 2943108, 9705214, 12650681]; CDKN1A [PMID 2943108, 9705214, 12650681, 18850315, 20696891, 23684557]; CDKN1B [PMID 12650681, 18850315]; CEBPB [PMID 2943108, 12650681, 17395694]; CHD9 [PMID 2943108, 12650681, 29389661]; CHRNA3 [PMID 2943108, 11711029, 12650681]; CHRNA4 [PMID 2943108, 11517245, 12650681]; CHRNB2 [PMID 2943108, 11517245, 12650681].
PRL changes the state of CHRNB4 [PMID 2943108, 11711029, 12650681]; CNOT1 [PMID 2943108, 12650681, 29389661]; COG3 [PMID 2943108, 12650681, 27156127]; COMT [PMID 2943108, 12650681, 30684530]; CREBBP [PMID 2943108, 12650681, 16417649, 17872375, 19620290, 19698761 and 7 more]; CRH [PMID 12650681, 20702571]; CRHR1 [PMID 12650681, 20702571]; CSF2 [PMID 2943108, 16317058]; CTNNB1 [PMID 2943108, 12650681, 26990689, 27156127]; CTSD [PMID 2278856, 2943108, 7498097, 7909315, 8384872, 8385571 and 4 more]; CXCL1 [PMID 2943108, 16317058]; CXCL10 [PMID 13678430, 21688280]; CXCL12 [PMID 2943108, 12650681, 20549624]; CXCL8 [PMID 956353, 2943108, 8977754, 9334596, 12650681, 16517565 and 2 more]; CYC1 [PMID 2943108, 12650681, 27156127]; CYCS [PMID 10222263, 10356289, 10358093, 21688280]; CYP17A1 [PMID 12650681, 14522586]; CYP1A1 [PMID 2943108, 12650681, 15026081, 15837795, 15964790, 16675542 and 2 more]; CYP1B1 [PMID 2943108, 12650681, 19563207, 22071320, 24299737]; CYP2A6 [PMID 2943108, 12650681, 17646279]; CYP2C9 [PMID 2943108, 12650681, 21768169]; CYP3A4 [PMID 2943108, 9047321, 12650681]; DEK [PMID 2943108, 12650681, 23071688]; DHRS9 [PMID 2943108, 12650681, 20404318]; DHX30 [PMID 2943108, 12650681, 29389661].
PRL changes the state of DNAJA3 [PMID 2943108, 12650681, 27156127]; DNAJB11 [PMID 2943108, 12650681, 27156127]; DNMT1 [PMID 2943108, 12650681, 20631324, 32986415]; DNMT3B [PMID 2943108, 12650681, 30684530]; DYSF [PMID 2943108, 12650681, 27156127]; E2F1 [PMID 2943108, 12650681, 28880708]; EDN1 [PMID 2943108, 12650681, 21795739]; EFHD2 [PMID 2943108, 12650681, 27156127]; EFR3A [PMID 2943108, 12650681, 27156127]; EGFR [PMID 2943108, 12650681, 31468104]; EIF2S1 [PMID 2943108, 12650681, 27156127]; ENAH [PMID 2943108, 12650681, 27156127]; EP300 [PMID 2943108, 12650681, 16489025, 18487222, 20048160, 22258452 and 8 more]; ESR1 [PMID 956353, 2943108, 8858116, 8977754, 9048584, 9168004 and 205 more]; ESR2 [PMID 956353, 2943108, 8650195, 8977754, 9334596, 9492041 and 64 more]; ESRRG [PMID 2943108, 12650681, 22935422]; EZH2 [PMID 2943108, 12650681, 25088689]; FAS [PMID 2943108, 12650681, 19139166]; FHL2 [PMID 2943108, 12650681, 15666801]; FLNC [PMID 2943108, 12650681, 27156127]; FLT1 [PMID 2943108, 12650681, 19828145]; FOS [PMID 2943108, 12650681, 17157789]; FOXA1 [PMID 2943108, 22258452]; FOXM1 [PMID 2943108, 12650681, 20208560]; FOXO1 [PMID 2943108, 12650681, 21768169].
PRL changes the state of FSHB [PMID 956353, 2943108, 8977754, 9334596, 12650681, 15535423 and 1 more]; G6PC1 [PMID 2943108, 12650681, 21768169]; GAS6 [PMID 2943108, 20048160]; GATA2 [PMID 2943108, 22258452]; GH1 [PMID 2943108, 12650681, 15772906]; GIPC1 [PMID 2943108, 12650681, 27156127]; GLUD1 [PMID 2943108, 12650681, 27156127]; GNA12 [PMID 2943108, 12650681, 27156127]; GNAQ [PMID 2943108, 12650681, 23665804, 27156127, 29389661, 32088792]; GNB3 [PMID 2943108, 12650681, 27156127]; GNRH1 [PMID 2943108, 10566683, 12650681]; GPC4 [PMID 2943108, 12650681, 27156127]; GPER1 [PMID 2943108, 12650681, 17088055, 21300668, 25616260, 28858478 and 1 more]; GPS2 [PMID 2943108, 12650681, 19858209]; GREB1 [PMID 2943108, 12650681, 20068169, 20846786, 23019147, 23583297 and 3 more]; GSK3B [PMID 2943108, 12650681, 26990689]; GSN [PMID 2943108, 12650681, 29389661]; GUCY1A1 [PMID 21688280]; GUCY1B1 [PMID 21688280]; H1-3 [PMID 2943108, 12650681, 27156127]; H19 [PMID 2943108, 12650681, 17962382]; HDAC1 [PMID 2943108, 12650681, 16489025, 30684530]; HELZ2 [PMID 2943108, 12650681, 29389661, 32088792]; HNF4A [PMID 2943108, 12650681, 21768169]; HOXA10 [PMID 2943108, 12650681, 15236964, 15890768].
PRL changes the state of HOXB9 [PMID 2943108, 12650681, 27182052]; HOXC6 [PMID 2943108, 12650681, 25725483]; HPRT1 [PMID 21688280, 22303861, 28454271]; HR [PMID 2943108, 12650681, 29389661]; HSD11B1 [PMID 956353, 2943108, 8977754, 9334596, 12650681, 25526675]; HSD17B10 [PMID 2943108, 12650681, 25526675, 27156127]; HSD17B2 [PMID 2943108, 12650681, 21972996]; HSDL2 [PMID 2943108, 12650681, 25526675]; HSF2 [PMID 2943108, 12650681, 17395694]; HSPA7 [PMID 2943108, 12650681, 27156127]; HSPB1 [PMID 2943108, 11174852, 12650681, 19698761]; HSPB8 [PMID 2943108, 12650681, 22071320, 31614463]; HSPH1 [PMID 2943108, 12650681, 31614463]; HTR1A [PMID 2943108, 12650681, 21990073]; IDH3A [PMID 2943108, 12650681, 27156127]; IDO1 [PMID 16834326, 21688280]; IFNG [PMID 13678430, 21688280]; IGF1 [PMID 956353, 2943108, 8977754, 9334596, 12650681, 15809018 and 4 more]; IGF1R [PMID 2943108, 12650681, 16024245, 19815064, 23094148]; IGF2 [PMID 2943108, 12650681, 16037384]; IGFBP1 [PMID 2943108, 12650681, 20085912, 26604029]; IGFBP2 [PMID 2943108, 12650681, 15809018]; IGFBP3 [PMID 956353, 2943108, 8977754, 9334596, 12650681, 15809018 and 1 more]; IL10 [PMID 13678430, 21688280]; IL11 [PMID 2943108, 12650681, 20074812].
PRL changes the state of IL12A [PMID 2943108, 12650681, 20130130]; IL12B [PMID 2943108, 12650681, 20130130]; IL1B [PMID 2943108, 12650681, 16934544]; IL1RN [PMID 2943108, 12650681, 16934544]; IL5 [PMID 13678430, 21688280]; IL6 [PMID 2943108, 12538720, 12650681, 15528032, 15983630, 16134523 and 9 more]; ILK [PMID 2943108, 12650681, 29389661, 32088792]; INF2 [PMID 2943108, 12650681, 27156127]; INHBA [PMID 2943108, 12650681, 17636213]; IRS1 [PMID 2943108, 12650681, 19435893]; ITGB3BP [PMID 2943108, 12650681, 29389661]; JMJD1C [PMID 2943108, 12650681, 29389661]; JPT2 [PMID 2943108, 12650681, 27156127]; JUN [PMID 2943108, 12650681, 17088408, 17395694]; JUND [PMID 2943108, 12650681, 23019147]; KARS1 [PMID 2943108, 12650681, 27156127]; KAT2B [PMID 2943108, 12650681, 24771768]; KAT5 [PMID 2943108, 12650681, 29389661, 32088792]; KHDRBS2 [PMID 2943108, 12650681, 27156127]; KLK3 [PMID 2943108, 9231780, 12650681, 15950459, 16648561, 16951154 and 6 more]; KLRC1 [PMID 2943108, 12650681, 17962382]; KLRC3 [PMID 2943108, 12650681, 17395694]; KMT2B [PMID 2943108, 12650681, 29389661]; KMT2C [PMID 2943108, 12650681, 25088689, 25725483, 27182052]; KMT2D [PMID 2943108, 12650681, 25088689, 32088792].
PRL changes the state of KRT19 [PMID 2943108, 12650681, 20160136]; KRT28 [PMID 2943108, 12650681, 27156127]; KRT33B [PMID 2943108, 12650681, 27156127]; L1CAM-AS1 [PMID 2943108, 12650681, 27156127]; LCN2 [PMID 2943108, 12650681, 19698761]; LCOR [PMID 2943108, 12650681, 23665804, 29389661, 32088792]; LEP [PMID 12650681, 16048798]; LHB [PMID 909588, 956353, 2685008, 2943108, 3299987, 3891423 and 8 more]; LHX4 [PMID 2943108, 12650681, 31614463]; LLGL2 [PMID 2943108, 12650681, 17962382]; LMNB2 [PMID 2943108, 12650681, 27156127]; LRRFIP1 [PMID 2943108, 12650681, 27156127]; MAGOH [PMID 2943108, 12650681, 27156127]; MAK [PMID 2943108, 16951154]; MAP4K3 [PMID 2943108, 12650681, 23019147]; MBD2 [PMID 2943108, 12650681, 20631324, 30684530]; MED1 [PMID 2943108, 12650681, 15650019, 29389661, 32088792]; MED25 [PMID 2943108, 12650681, 27273787]; MEN1 [PMID 2943108, 12650681, 29389661]; MGMT [PMID 2943108, 12650681, 29389661]; MIR34B [PMID 2943108, 12650681, 22113133]; MMP1 [PMID 2943108, 12650681, 17157789]; MMP2 [PMID 2943108, 12650681, 36142876]; MMP3 [PMID 2943108, 12650681, 16009159]; MMP7 [PMID 2943108, 12650681, 16009159].
PRL changes the state of MMP9 [PMID 2943108, 12650681, 20951759]; MT-ATP6 [PMID 2943108, 12650681, 21034808]; MT1A [PMID 10548558, 21688280]; MTA1 [PMID 2943108, 12650681, 29389661]; MYC [PMID 2943108, 12650681, 17157789, 19698761, 23071688, 24759320]; MYH10 [PMID 2943108, 12650681, 16901965]; N4BP3 [PMID 2943108, 12650681, 27156127]; NCOA1 [PMID 2943108, 10964929, 12650681, 15236964, 15650019, 16489025 and 14 more]; NCOA2 [PMID 2943108, 10964929, 12650681, 15084758, 16648561, 17395694 and 9 more]; NCOA3 [PMID 2943108, 12650681, 17157789, 17395694, 17872375, 17910454 and 11 more]; NCOA6 [PMID 2943108, 12650681, 23665804, 29389661, 32088792]; NCOR1 [PMID 2943108, 12650681, 16648561, 17157789, 17872375, 19698761 and 5 more]; NCOR2 [PMID 2943108, 12650681, 16648561, 19698761]; NDUFS3 [PMID 2943108, 12650681, 27156127]; NELFB [PMID 2943108, 12650681, 23665804, 29389661, 32088792]; NEMF [PMID 2943108, 12650681, 27156127]; NFKB1 [PMID 2943108, 10614622, 12650681]; NFKBIB [PMID 2943108, 12650681, 29389661, 32088792]; NKD1 [PMID 2943108, 12650681, 17962382]; NMNAT1 [PMID 2943108, 12650681, 24771768]; NOTCH1 [PMID 2943108, 12650681, 19838210]; NR0B1 [PMID 2943108, 12650681, 29389661, 32088792]; NR0B2 [PMID 2943108, 12650681, 29389661, 32088792]; NR1I2 [PMID 2943108, 12650681, 14613717, 15650019, 16054614, 21291553 and 2 more]; NR1I3 [PMID 2943108, 12650681, 21768169].
PRL changes the state of NR3C1 [PMID 2943108, 12650681, 16507850, 17509631, 18060946, 23183181]; NR3C2 [PMID 956353, 2943108, 8977754, 9334596, 12650681, 17105867]; NRBF2 [PMID 2943108, 12650681, 29389661]; NRIP1 [PMID 2943108, 12650681, 22071320, 23383871, 23665804, 29389661 and 1 more]; NSD1 [PMID 2943108, 12650681, 29389661, 32088792]; NTPCR [PMID 2943108, 12650681, 27156127]; ORM1 [PMID 8946472, 12650681, 16901474]; ORM2 [PMID 8946472, 12650681]; P2RX4 [PMID 2943108, 12650681, 27156127]; PABPN1 [PMID 2943108, 12650681, 27156127]; PAK6 [PMID 2943108, 12650681, 29389661, 32088792]; PAPSS1 [PMID 2943108, 12650681, 27156127]; PARP1 [PMID 2943108, 10811113, 12650681, 15126337, 16024610, 21688280 and 2 more]; PCK1 [PMID 2943108, 12650681, 21768169]; PDGFA [PMID 2943108, 12650681, 15866426]; PDGFB [PMID 2943108, 12650681, 15866426]; PDK3 [PMID 2943108, 12650681, 27156127]; PELP1 [PMID 2943108, 12650681, 15466214, 23665804, 29389661, 32088792]; PGAM4 [PMID 2943108, 12650681, 27156127]; PGR [PMID 956353, 1544902, 2943108, 4375319, 7414049, 8812239 and 15 more]; PHB1 [PMID 2943108, 18487222]; PHB2 [PMID 2943108, 12650681, 18997820]; PIAS1 [PMID 2943108, 12650681, 15666801]; PLAT [PMID 2943108, 3119194, 12650681]; PLEKHG3 [PMID 2943108, 12650681, 27156127].
PRL changes the state of PNRC1 [PMID 2943108, 12650681, 29389661, 32088792]; PNRC2 [PMID 2943108, 12650681, 23665804]; POLR2A [PMID 2943108, 12650681, 25725483, 27182052]; POU5F1 [PMID 2943108, 12650681, 22132214, 27551335]; PPARA [PMID 2943108, 12650681, 29134746]; PPARGC1A [PMID 2943108, 12650681, 29389661, 32088792]; PPARGC1B [PMID 2943108, 12650681, 29389661]; PPRC1 [PMID 2943108, 12650681, 23665804, 29389661, 32088792]; PRAME [PMID 2943108, 12650681, 23665804, 29389661, 32088792]; PRKCE [PMID 2943108, 12650681, 31614463]; PROX1 [PMID 2943108, 12650681, 29389661, 32088792]; PSME3 [PMID 2943108, 12650681, 27156127]; PTGS2 [PMID 2943108, 12650681, 17872375]; PTHLH [PMID 2943108, 9790998, 12650681]; PTK2 [PMID 2943108, 9388267, 9706149, 9755104, 9860891, 10811113 and 65 more]; PUF60 [PMID 2943108, 12650681, 27156127]; RABEP1 [PMID 2943108, 12650681, 27156127]; RB1 [PMID 2943108, 12650681, 28880708]; RBBP7 [PMID 2943108, 12650681, 27156127]; RBL2 [PMID 2943108, 12650681, 29389661]; RCOR1 [PMID 2943108, 12650681, 24771768]; RELA [PMID 2943108, 10614622, 12650681, 24771768]; RFFL [PMID 2943108, 12650681, 27156127]; RORA [PMID 2943108, 12650681, 21359227]; SCAND1 [PMID 2943108, 12650681, 32088792].
PRL changes the state of SCGB2A1 [PMID 2943108, 16020486]; SEMG1 [PMID 2943108, 12650681, 27156127]; SERPINB9 [PMID 2943108, 12650681, 14617632]; SF1 [PMID 2943108, 12650681, 27156127]; SHBG [PMID 956353, 2943108, 8977754, 9334596, 12650681, 15081833 and 3 more]; SHC1 [PMID 2943108, 12650681, 16024245, 23094148]; SIN3A [PMID 2943108, 12650681, 19620290]; SIRT1 [PMID 2943108, 12650681, 24771768]; SIRT2 [PMID 2943108, 12650681, 24771768]; SLC25A1 [PMID 2943108, 12650681, 27156127]; SLC30A9 [PMID 2943108, 12650681, 23665804, 29389661]; SLC39A9 [PMID 956353, 2943108, 8977754, 9334596, 12650681, 31152826]; SMARCA2 [PMID 2943108, 18487222]; SMARCA4 [PMID 2943108, 18487222]; SMC4 [PMID 2943108, 12650681, 27156127]; SMPDL3B [PMID 2943108, 12650681, 27156127]; SMYD1 [PMID 2943108, 12650681, 27156127]; SNRPF [PMID 2943108, 12650681, 27156127]; SOCS3 [PMID 2943108, 12650681, 16055089]; SORBS1 [PMID 2943108, 12650681, 27156127]; SP1 [PMID 2943108, 12650681, 16675542, 17088408, 23733894]; SPAG1 [PMID 2943108, 12650681, 27156127]; SPATA13 [PMID 2943108, 12650681, 17962382]; SPTB [PMID 2943108, 12650681, 27156127]; SRA1 [PMID 2943108, 12650681, 34499926].
PRL changes the state of SRC [PMID 2943108, 12650681, 15466214, 31468104]; SRPRB [PMID 2943108, 12650681, 27156127]; STUB1 [PMID 2943108, 12650681, 16037132]; SULT1E1 [PMID 2943108, 12650681, 23959441]; TFF1 [PMID 2943108, 8168101, 12650681, 14617632, 16972788, 17157789 and 11 more]; TFF2 [PMID 2943108, 12650681, 20696891]; TGFB1 [PMID 2943108, 12650681, 16403803]; TGFB1I1 [PMID 2943108, 12650681, 29389661]; THEM6 [PMID 2943108, 12650681, 27156127]; THRAP3 [PMID 2943108, 12650681, 27156127]; THRB [PMID 2943108, 33049310]; TK1 [PMID 21688280, 22303861, 28454271]; TMEM121B [PMID 2943108, 12650681, 17962382, 20404318]; TMEM205 [PMID 2943108, 12650681, 27156127]; TMPRSS2 [PMID 2943108, 22258452]; TNF [PMID 956353, 2943108, 8977754, 9334596, 12650681, 13678430 and 4 more]; TOMM70 [PMID 2943108, 12650681, 27156127]; TP53 [PMID 2943108, 12650681, 22113133]; TRAF6 [PMID 956353, 2943108, 8977754, 9334596, 12650681, 29625166]; TRERF1 [PMID 2943108, 12650681, 29389661]; TRIM2 [PMID 2943108, 12650681, 27156127]; TRIM24 [PMID 2943108, 12650681, 32088792]; TRIP4 [PMID 2943108, 12650681, 32088792]; TRRAP [PMID 2943108, 12650681, 23665804, 32088792]; TSC22D3 [PMID 2943108, 12650681, 23183181].